iCstr1115FB23 (BioModels MODEL2304270002): Reactions with no subsystem (part 4 of 8)
Organism: Corynebacterium striatum
1047 reactions and 419 genes.

- Butyrate (n-C4:0) (but_e) <-> Butyrate (n-C4:0) (but_p) in the default. Butyrate transport via diffusion (extracellular to periplasm), no gene assigned. MetaNetX MNXR96352.
- Butyrate (n-C4:0) (but_p) + H+ (h_p) -> Butyrate (n-C4:0) (but_c) + H+ (h_c) in the default. Butyrate transport via proton symport, reversible (periplasm), encoded by I6I72_RS02985 [I6I72_02985]. MetaNetX MNXR96353.
- Butyrate (n-C4:0) (but_p) + Sodium (na1_p) -> Butyrate (n-C4:0) (but_c) + Sodium (na1_c) in the default. Butyrate transport via sodium symport (periplasm), encoded by I6I72_RS02985 [I6I72_02985]. MetaNetX MNXR96354.
- 2 Hydrogen peroxide -> 2 H2O + O2 in the default. Catalase  periplasm, encoded by I6I72_RS06165 [I6I72_06165].
- Calcium (ca2_c) + Sodium (na1_e) <-> Calcium (ca2_e) + Sodium (na1_c) in the default. CAt6, no gene assigned. Rhea 29255, 29256; MetaNetX MNXR96460.
- ATP + CO2 + Ammonium -> ADP + Carbamoyl phosphate + 2 H+ in the default. Carbamate kinase, encoded by arcC [I6I72_13425].
- ATP + Cys Gly + H2O -> ADP + Cys Gly + H+ + Phosphate in the default. L-Cysteinylglycine (Cys-Gly) transport via ABC system (periplasm), encoded by (I6I72_RS10795 [I6I72_10795] and I6I72_RS10800 [I6I72_10800]) or (I6I72_RS05855 [I6I72_05855] and I6I72_RS10805 [I6I72_10805]) or (I6I72_RS10795 [I6I72_10795] and I6I72_RS10800 [I6I72_10800] and I6I72_RS10805 [I6I72_10805]). MetaNetX MNXR96656.
- CO2 (co2_e) <-> CO2 (co2_c) in the default. CO2 transporter via diffusion, spontaneous (no gene). MetaNetX MNXR96810.
- CO2 (co2_e) <-> CO2 (co2_p) in the default. CO2 transport via diffusion (extracellular to periplasm), spontaneous (no gene). MetaNetX MNXR96810.
- CO2 (co2_p) <-> CO2 (co2_c) in the default. CO2 transporter via diffusion (periplasm), spontaneous (no gene). MetaNetX MNXR96810.
- Cu+ (cu_e) <-> Cu+ (cu_p) in the default. Copper (Cu+1) transport via diffusion (extracellular to periplasm), no gene assigned. MetaNetX MNXR96954.
- 4 Cu+ + 4 H+ + O2 -> 4 Copper + 2 H2O in the default. Cuprous Oxidase (Cu+1) (EC 1.16.3), encoded by I6I72_RS02320 [I6I72_02320]. Rhea 30083, 30084; MetaNetX MNXR96948.
- ATP + Copper + H2O -> ADP + Copper + H+ + Phosphate in the default. Copper transport via ABC system (periplasm) (EC 3.6.3.4), encoded by I6I72_RS05150 [I6I72_05150] and I6I72_RS05155 [I6I72_05155]. Rhea 10376, 10377; MetaNetX MNXR96952.
- ATP + Copper + H2O -> ADP + Copper + H+ + Phosphate in the default. Copper (Cu+2) ABC transporter (periplasm) (EC 3.6.3.4), encoded by I6I72_RS07520 [I6I72_07520]. Rhea 10376, 10377; MetaNetX MNXR96950.
- ATP + Copper + H2O -> ADP + Copper + H+ + Phosphate in the default. Copper export via ATPase (EC 3.6.3.4), encoded by I6I72_RS08215 [I6I72_08215]. Rhea 10376, 10377; MetaNetX MNXR96950.
- ATP + Copper + H2O -> ADP + Copper + H+ + Phosphate in the default. Copper transport via ABC system (EC 3.6.3.4), encoded by I6I72_RS08215 [I6I72_08215]. Rhea 10376, 10377; MetaNetX MNXR96952.
- Hydrogen cyanide (cyan_e) <-> Hydrogen cyanide (cyan_p) in the default. Cyanide transport via diffusion (extracellular to periplasm), no gene assigned. MetaNetX MNXR96957.
- Hydrogen cyanide (cyan_p) + H+ (h_p) -> Hydrogen cyanide (cyan_c) + H+ (h_c) in the default. Cyanate transport via proton symport  periplasm, encoded by I6I72_RS02580 [I6I72_02580].
- ATP + L-Cysteine + H2O -> ADP + L-Cysteine + H+ + Phosphate in the default. L-cysteine transport via ABC system (EC 3.6.3.21), encoded by I6I72_RS12860 [I6I72_12860] or I6I72_RS13285 [I6I72_13285] or I6I72_RS13280 [I6I72_13280] or (I6I72_RS13285 [I6I72_13285] and I6I72_RS05980 [I6I72_05980]). Rhea 29783, 29784; MetaNetX MNXR97025.
- ATP + L-Cysteine + H2O -> ADP + L-Cysteine + H+ + Phosphate in the default. L-cysteine export via ABC system (cytoplasm to periplasm) (EC 3.6.3.21), encoded by I6I72_RS06990 [I6I72_06990]. Rhea 29783, 29784; MetaNetX MNXR97026.
- ATP + L-Cysteine + H2O -> ADP + L-Cysteine + H+ + Phosphate in the default. L-cysteine uptake via ABC system (periplasm) (EC 3.6.3.21), encoded by I6I72_RS13280 [I6I72_13280]. Rhea 29783, 29784; MetaNetX MNXR97025.
- 2 H+ + 0.5 O2 + Ubiquinol-8 -> H2O + 2 H+ + Ubiquinone-8 in the default. Cytochrome oxidase bd (ubiquinol-8: 2 protons), encoded by (cydC [I6I72_09650] and cydB [I6I72_09660]) or (I6I72_RS09655 [I6I72_09655] and cydB [I6I72_09660]). MetaNetX MNXR97031.
- Chloride (cl_e) <-> Chloride (cl_c) in the default. Major Facilitator(MFS) TCDB:2.A.1.14.6, no gene assigned. Rhea 29823, 29824; MetaNetX MNXR96797.
- FAD + H2O + D-Serine -> FADH2 + Hydroxypyruvate + Ammonium + 2 H+ in the default. D Amino acid dehydrogenase  ser D, encoded by I6I72_RS12715 [I6I72_12715].
- D-Alanine (ala__D_e) + H+ (h_e) -> D-Alanine (ala__D_c) + H+ (h_c) in the default. D-alanine transport via proton symport, encoded by I6I72_RS10180 [I6I72_10180] or I6I72_RS11985 [I6I72_11985]. Rhea 28903, 28904; MetaNetX MNXR97135.
- D-Alanine (ala__D_e) <-> D-Alanine (ala__D_p) in the default. D-Alanine transport via diffusion (extracellular to periplasm), no gene assigned. MetaNetX MNXR95702.
- Decanoate (n-C10:0) (dca_e) <-> Decanoate (n-C10:0) (dca_p) in the default. Decanoate transport via diffusion (extracellular to periplasm), no gene assigned. MetaNetX MNXR97181.
- ATP + CoA + Decanoate (n-C10:0) + H+ -> AMP + Decanoyl-CoA (n-C10:0CoA) + H+ + Diphosphate in the default. Fatty-acid-CoA ligase (decanoate transport via vectoral Co-A coupling), encoded by I6I72_RS05385 [I6I72_05385] or I6I72_RS05395 [I6I72_05395]. MetaNetX MNXR99142.
- Decanoyl-CoA (n-C10:0CoA) + H2O -> CoA + Decanoate (n-C10:0) + H+ in the default. Fatty-acid-CoA thioesterase (decanoate) (EC 3.1.2.2), encoded by I6I72_RS13045 [I6I72_13045]. MetaNetX MNXR99127.
- CTP + H2O + H+ -> Ammonium + UTP in the default. DCTP deaminase (EC 3.5.4.13), encoded by dcd [I6I72_08735]. Rhea 30335, 30336; KEGG R00568; MetaNetX MNXR97202.
- ATP + Deoxyguanosine -> ADP + DGMP + H+ in the default. ATP deoxyguanosine 5'-phosphotransferase, no gene assigned.
- Dihydroneopterin -> 2 Amino 4 hydroxy 6 hydroxymethyl 7 8 dihydropteridine + Glycolaldehyde in the default. Dihydroneopterin aldolase, encoded by folB [I6I72_09260]. MetaNetX MNXR138235.
- 2 Amino 4 hydroxy 6 hydroxymethyl 7 8 dihydropteridine + ATP -> 2 Amino 4 hydroxy 6 hydroxymethyl 7 8 dihydropteridine diphosphate + AMP + H+ in the default. 2-amino-4-hydroxy-6-hydroxymethyldihydropteridine diphosphokinase, encoded by folK [I6I72_09265]. MetaNetX MNXR138523.
- (S)-Dihydroorotate + Ubiquinone-8 -> Orotate + Ubiquinol-8 in the default. Dihydoorotic acid dehydrogenase (quinone8), encoded by I6I72_RS00510 [I6I72_00510]. Rhea 28687, 28688; MetaNetX MNXR97418.
- (S)-Dihydroorotate + O2 -> Hydrogen peroxide + Orotate in the default. Dihydoorotic acid dehydrogenase  irreversible (EC 1.3.99.11), encoded by I6I72_RS00510 [I6I72_00510]. Rhea 15441, 15442; MetaNetX MNXR97426.
- 4,5-dihydroxy-2,3-pentanedione -> (2R,4S)-2-methyl-2,4-dihydroxydihydrofuran-3-one in the default. 4,5-dihydroxy-2,3-pentanedione cyclization (spontaneous), spontaneous (no gene). Rhea 35155, 35156; MetaNetX MNXR97442.
- H2O + (2R,4S)-2-methyl-2,4-dihydroxydihydrofuran-3-one -> (2R,4S)-2-methyl-2,3,3,4-tetrahydroxytetrahydrofuran in the default. (2R,4S)-2-methyl-2,3,3,4-tetrahydroxytetrahydrofuran synthesis (spontaneous), spontaneous (no gene). Rhea 35159, 35160; MetaNetX MNXR101756.
- (2R,4S)-2-methyl-2,3,3,4-tetrahydroxytetrahydrofuran (mththf_c) -> (2R,4S)-2-methyl-2,3,3,4-tetrahydroxytetrahydrofuran (mththf_p) in the default. Quorum signal AI-2 exporter, encoded by I6I72_RS02070 [I6I72_02070].
- ATP + H2O + (2R,4S)-2-methyl-2,3,3,4-tetrahydroxytetrahydrofuran -> ADP + H+ + (2R,4S)-2-methyl-2,3,3,4-tetrahydroxytetrahydrofuran + Phosphate in the default. Autoinducer-2 ABC transporter, encoded by I6I72_RS02540 [I6I72_02540].
- 4,5-dihydroxy-2,3-pentanedione (dhptd_c) -> 4,5-dihydroxy-2,3-pentanedione (dhptd_e) in the default. DHPt, no gene assigned.
- Ala L asp L + ATP + H2O -> ADP + Ala L asp L + H+ + Phosphate in the default. Dipeptide transport via ABC system  ala asp, encoded by I6I72_RS10520 [I6I72_10520] or I6I72_RS05845 [I6I72_05845]. Rhea 37263, 37264; MetaNetX MNXR97467.
- ATP + Gly glu L + H2O -> ADP + Gly glu L + H+ + Phosphate in the default. Dipeptide transport via ABC system  gly glu, encoded by I6I72_RS10520 [I6I72_10520] or I6I72_RS05845 [I6I72_05845]. MetaNetX MNXR97468.
- ATP + H2O + Met L ala L C8H16N2O3S -> ADP + H+ + Met L ala L C8H16N2O3S + Phosphate in the default. Dipeptide transport via ABC system  met ala, encoded by I6I72_RS10520 [I6I72_10520] or I6I72_RS05845 [I6I72_05845]. MetaNetX MNXR97470.
- ATP + Gly asp L + H2O -> ADP + Gly asp L + H+ + Phosphate in the default. Dipeptide transport via ABC system  gly asp, encoded by I6I72_RS10520 [I6I72_10520] or I6I72_RS05845 [I6I72_05845]. MetaNetX MNXR142734.
- ATP + Gly pro L + H2O -> ADP + Gly pro L + H+ + Phosphate in the default. Dipeptide transport via ABC system  gly pro L, encoded by I6I72_RS10520 [I6I72_10520] or I6I72_RS05845 [I6I72_05845]. MetaNetX MNXR97472.
- Gly pro L + H2O -> Glycine + L-Proline in the default. Aminopeptidase, encoded by I6I72_RS13265 [I6I72_13265].
- ATP + Cys Gly + H2O -> ADP + Cys Gly + H+ + Phosphate in the default. Dipeptide transport via ABC system  cgly, encoded by I6I72_RS10520 [I6I72_10520] or I6I72_RS05845 [I6I72_05845]. MetaNetX MNXR96656.
- Ala L glu L + ATP + H2O -> ADP + Ala L glu L + H+ + Phosphate in the default. Dipeptide transport via ABC system  ala glu, encoded by I6I72_RS10520 [I6I72_10520] or I6I72_RS05845 [I6I72_05845]. MetaNetX MNXR97474.
- ATP + Gly asn L + H2O -> ADP + Gly asn L + H+ + Phosphate in the default. Dipeptide transport via ABC system  gly asn, encoded by I6I72_RS10520 [I6I72_10520] or I6I72_RS05845 [I6I72_05845]. MetaNetX MNXR97479.
- FAD + H2O + D-Lysine -> 6-Amino-2-oxohexanoate + FADH2 + Ammonium + 2 H+ in the default. D Amino acid dehydrogenase, encoded by I6I72_RS12715 [I6I72_12715].
- ATP + Deoxyribose + H2O -> ADP + Deoxyribose + H+ + Phosphate in the default. Deoxyribose transport via ABC system, encoded by I6I72_RS10015 [I6I72_10015] and uriR [I6I72_12835]. MetaNetX MNXR97782.
- NADP+ + D-Serine <-> 2-Aminomalonate semialdehyde + H+ + NADPH in the default. D-serine dehydrogenase, encoded by I6I72_RS06650 [I6I72_06650]. Rhea 30107, 30108; MetaNetX MNXR97797.
- NADP+ + L-Serine <-> 2-Aminomalonate semialdehyde + H+ + NADPH in the default. L-serine dehydrogenase (EC 1.1.1.276), encoded by I6I72_RS06650 [I6I72_06650]. Rhea 21596, 21597; KEGG R06126; MetaNetX MNXR101242.
- D-Lactate (lac__D_e) <-> D-Lactate (lac__D_p) in the default. D-lactate transport via diffusion (extracellular to periplasm), no gene assigned. MetaNetX MNXR97840.
- H+ (h_p) + D-Lactate (lac__D_p) -> H+ (h_c) + D-Lactate (lac__D_c) in the default. D-lactate transport via proton symport (periplasm), encoded by I6I72_RS01595 [I6I72_01595]. MetaNetX MNXR97838.
- D-Lactate + Ubiquinone-8 -> Pyruvate + Ubiquinol-8 in the default. D-lactate dehydrogenase, encoded by I6I72_RS00340 [I6I72_00340] or I6I72_RS01730 [I6I72_01730]. Rhea 29079, 29080; MetaNetX MNXR101039.
- S 3 hydroxy 5Z dodedecenyl CoA <-> Trans cis dodedeca 2 5 dienoyl CoA + H2O in the default. 3 hydroxyacyl CoA dehydratase  3 hydroxy  5Z  dodedecenyl CoA, encoded by I6I72_RS02450 [I6I72_02450].
- (R)-Hydroxydodecanoyl-5-en-CoA + 4 H+ <-> Trans cis dodedeca 2 5 dienoyl CoA + H2O in the default. 3 hydroxyacyl Coa dehydratase   3R  3 hydroxy  5Z  dodedecenyl CoA, no gene assigned.
- 3-hydroxy-(5Z)-dodecenoyl-CoA <-> H2O + Trans cis tetradeca 2 5 dienoyl CoA in the default. 3 hydroxyacyl CoA dehydratase  3 hydroxy  5Z  tetradecenyl CoA, encoded by I6I72_RS02450 [I6I72_02450].
- 3 hydroxy 5Z tetradecenyl CoA <-> H2O + Trans cis tetradeca 2 5 dienoyl CoA in the default. 3 hydroxyacyl Coa dehydratase   3R  3 hydroxy  5Z  tetradecenyl CoA, no gene assigned.
- S 3 hydroxy 5Z 8Z tetradecedienyl CoA <-> H2O + Trans cis cis tetradec 2 5 8 trienoyl CoA in the default. 3 hydroxyacyl CoA dehydratase  3 hydroxy  5Z 8Z  tetradec dienyl CoA, encoded by I6I72_RS02450 [I6I72_02450].
- 3 hydroxy 5Z 8Z tetradecedienyl CoA <-> H2O + Trans cis cis tetradec 2 5 8 trienoyl CoA in the default. 3 hydroxyacyl Coa dehydratase   3R  3 hydroxy 5Z 8Z  tetradecedienyl CoA, no gene assigned.
- S 3 hydroxy 6Z dodedecenyl CoA <-> Trans cis dodedec 2 6 dienoyl CoA + H2O in the default. 3 hydroxyacyl CoA dehydratase  3 hydroxy  6Z  dodedecenyl CoA, encoded by I6I72_RS02450 [I6I72_02450].
- 3 hydroxy 6Z dodedecenyl CoA <-> Trans cis dodedec 2 6 dienoyl CoA + H2O in the default. 3 hydroxyacyl Coa dehydratase   R  3 hydroxy  6Z  dodedecenyl CoA, no gene assigned.
- 3 Hydroxy 4Z decenoyl CoA <-> 2 trans 4 cis decadienoyl CoA + H2O in the default. 3 hydroxyacyl CoA dehydratase  3 hydroxy  4Z  decenyl CoA, encoded by I6I72_RS02450 [I6I72_02450].
- 3 Hydroxy 4Z decenoyl CoA <-> 2 trans 4 cis decadienoyl CoA + H2O in the default. 3 hydroxyacyl Coa dehydratase   R  3 hydroxy  4Z  decenyl CoA, no gene assigned.
- Ethanol (etoh_p) <-> Ethanol (etoh_c) in the default. Ethanol reversible transport via diffusion (periplasm), spontaneous (no gene). Rhea 35267, 35268; MetaNetX MNXR97980.
- ATP + Fe2+ + H2O -> ADP + Fe2+ + H+ + Phosphate in the default. Iron (II) transport via ABC system, encoded by der [I6I72_00025] or I6I72_RS03105 [I6I72_03105] or I6I72_RS03110 [I6I72_03110] or I6I72_RS04185 [I6I72_04185] or I6I72_RS03115 [I6I72_03115] or (I6I72_RS06965 [I6I72_06965] and I6I72_RS04185 [I6I72_04185]). MetaNetX MNXR99504.
- Fe2+ (fe2_c) + H+ (h_p) -> Fe2+ (fe2_p) + H+ (h_c) in the default. Iron (Fe+2) transport out via proton antiport (periplasm), encoded by I6I72_RS02060 [I6I72_02060]. Rhea 29439, 29440; MetaNetX MNXR99506.
- Fe2+ + GTP + H2O -> Fe2+ + GDP + H+ + Phosphate in the default. Iron (II) transport via ABC system (GTP) (periplasm), encoded by feoB [I6I72_04320] or der [I6I72_00025]. MetaNetX MNXR99502.
- Fe2+ (fe2_c) + H+ (h_p) + Potassium (k_p) -> Fe2+ (fe2_p) + H+ (h_c) + Potassium (k_c) in the default. Iron(II) transport out via antiport (periplasm), encoded by I6I72_RS13810 [I6I72_04425]. MetaNetX MNXR99507.
- ATP + Fe2+ + H2O -> ADP + Fe2+ + H+ + Phosphate in the default. Iron (II) transport via ABC system (periplasm), encoded by obgE [I6I72_10635] or der [I6I72_00025] or (I6I72_RS01010 [I6I72_01010] and I6I72_RS01020 [I6I72_01020]). MetaNetX MNXR99504.
- Iron(II) mycobactin T + 6 H+ <-> Fe2+ + Mycobactin T in the default. FETRANS, no gene assigned. MetaNetX MNXR99588.
- Fe2+ (fe2_e) <-> Fe2+ (fe2_p) in the default. Iron (II) transport via diffusion (extracellular to periplasm), encoded by der [I6I72_00025]. Rhea 28486, 28487; MetaNetX MNXR99505.
- H+ (h_p) + Potassium (k_c) -> H+ (h_c) + Potassium (k_p) in the default. Potassium transport out via proton antiport (periplasm), encoded by I6I72_RS09165 [I6I72_09165]. Rhea 29467, 29468; MetaNetX MNXR100939.
- Cadmium (cd2_c) + H+ (h_p) + Potassium (k_p) -> Cadmium (cd2_p) + H+ (h_c) + Potassium (k_c) in the default. Cadmium (Cd+2) transport out via proton antiport (periplasm), encoded by I6I72_RS13810 [I6I72_04425]. MetaNetX MNXR96498.
- Cadmium (cd2_e) <-> Cadmium (cd2_p) in the default. Cadmium (Cd+2) transport via diffusion (extracellular to periplasm), no gene assigned. Rhea 28707, 28708; MetaNetX MNXR96499.
- Cadmium (cd2_p) -> Cadmium (cd2_c) in the default. Cadmium (+2) transport in via permease (no H+), no gene assigned. Rhea 28707, 28708; MetaNetX MNXR96499.
- ATP + Cadmium + H2O -> ADP + Cadmium + H+ + Phosphate in the default. Cadmium transport out via ABC system (EC 3.6.3.3, 3.6.3.46), encoded by I6I72_RS07520 [I6I72_07520]. Rhea 12132, 12133; MetaNetX MNXR96495.
- ATP + Cadmium + H2O -> ADP + Cadmium + H+ + Phosphate in the default. Cadmium (Cd+2) ABC transporter (periplasm) (EC 3.6.3.3, 3.6.3.46), encoded by I6I72_RS07520 [I6I72_07520]. Rhea 12132, 12133; MetaNetX MNXR96495.
- Cadmium (cd2_c) + H+ (h_p) -> Cadmium (cd2_p) + H+ (h_c) in the default. Cadmium (Cd+2) transport out via proton antiport (periplasm), encoded by I6I72_RS02060 [I6I72_02060]. Rhea 28739, 28740; MetaNetX MNXR96497.
- H+ (h_e) + Potassium (k_c) -> H+ (h_c) + Potassium (k_e) in the default. Potassium transport out via proton antiport, encoded by I6I72_RS09140 [I6I72_09140] or I6I72_RS09155 [I6I72_09155] or I6I72_RS09160 [I6I72_09160] or I6I72_RS12005 [I6I72_12005]. Rhea 29467, 29468; MetaNetX MNXR100939.
- ATP + H2O + Potassium -> ADP + H+ + Potassium + Phosphate in the default. Potassium ABC transporter (EC 3.6.3.10, 3.6.3.12), encoded by kdpA [I6I72_07960] and kdpB [I6I72_07965] and I6I72_RS07970 [I6I72_07970]. Rhea 16777, 16778; MetaNetX MNXR100657.
- H+ (h_e) + Potassium (k_e) -> H+ (h_c) + Potassium (k_c) in the default. Potassium reversible transport  via proton symport, encoded by I6I72_RS08075 [I6I72_08075] or I6I72_RS06435 [I6I72_06435] or I6I72_RS06440 [I6I72_06440]. Rhea 28490, 28491; MetaNetX MNXR100951.
- Co2+ (cobalt2_c) + H+ (h_p) + Potassium (k_p) -> Co2+ (cobalt2_p) + H+ (h_c) + Potassium (k_c) in the default. Cobalt transport out via proton antiporter (periplasm), encoded by I6I72_RS13810 [I6I72_04425]. MetaNetX MNXR96822.
- ATP + Co2+ + H2O -> ADP + Co2+ + H+ + Phosphate in the default. Cobalt II transport via ABC system periplasm I, encoded by I6I72_RS12460 [I6I72_12460]. Rhea 32779, 32780; MetaNetX MNXR96862.
- ATP + Co2+ + H2O -> ADP + Co2+ + H+ + Phosphate in the default. Cobalt (Co+2) ABC transporter (periplasm), encoded by I6I72_RS07520 [I6I72_07520] or I6I72_RS12460 [I6I72_12460]. Rhea 32779, 32780; MetaNetX MNXR96819.
- Co2+ (cobalt2_c) + H+ (h_p) -> Co2+ (cobalt2_p) + H+ (h_c) in the default. Cobalt (Co+2) transport out via proton antiport (periplasm), encoded by I6I72_RS02060 [I6I72_02060]. MetaNetX MNXR96820.
- Co2+ (cobalt2_c) <-> Co2+ (cobalt2_e) in the default. Cobalt (Co+2) transport via diffusion (extracellular to cytoplasm), encoded by corA [I6I72_00315]. Rhea 28578, 28579; MetaNetX MNXR96821.
- ATP + Co2+ + H2O -> ADP + Co2+ + H+ + Phosphate in the default. Cobalt transport via ABC system, encoded by I6I72_RS12460 [I6I72_12460] or (I6I72_RS10440 [I6I72_10440] and I6I72_RS10445 [I6I72_10445]) or (I6I72_RS12455 [I6I72_12455] and I6I72_RS12460 [I6I72_12460] and I6I72_RS12860 [I6I72_12860]). Rhea 32779, 32780; MetaNetX MNXR96862.
- ATP + H2O + Potassium -> ADP + H+ + Potassium + Phosphate in the default. H+/K+ gastric/non-gastric P-ATPase and ABC ATPase (periplasm) (EC 3.6.3.10, 3.6.3.12), encoded by kdpA [I6I72_07960]. Rhea 16777, 16778; MetaNetX MNXR100657.
- ATP + H2O + Potassium -> ADP + H+ + Potassium + Phosphate in the default. Potassium ABC transporter (periplasm) (EC 3.6.3.10, 3.6.3.12), encoded by kdpB [I6I72_07965] or I6I72_RS07975 [I6I72_07975]. Rhea 16777, 16778; MetaNetX MNXR100657.
- H+ (h_p) + Potassium (k_p) -> H+ (h_c) + Potassium (k_c) in the default. Potassium transport in via proton symport (periplasm), encoded by I6I72_RS03305 [I6I72_03305]. Rhea 28490, 28491; MetaNetX MNXR100951.
- H+ (h_p) + Potassium (k_p) + Nickel (ni2_c) -> H+ (h_c) + Potassium (k_c) + Nickel (ni2_p) in the default. Nickel transport out via antiport (periplasm), encoded by I6I72_RS13810 [I6I72_04425]. MetaNetX MNXR101957.
- Nickel (ni2_e) <-> Nickel (ni2_p) in the default. Nickel transport via diffusion (extracellular to periplasm), no gene assigned. Rhea 29831, 29832; MetaNetX MNXR101958.
- ATP + H2O + Nickel -> ADP + H+ + Nickel + Phosphate in the default. Nickel transport via ABC system (uptake, periplasm) (EC 3.6.3.24), encoded by I6I72_RS01385 [I6I72_01385] or I6I72_RS10795 [I6I72_10795] or I6I72_RS12460 [I6I72_12460] or (I6I72_RS10795 [I6I72_10795] and I6I72_RS10805 [I6I72_10805]). Rhea 15557, 15558; MetaNetX MNXR101959.
- ATP + H2O + Nickel -> ADP + H+ + Nickel + Phosphate in the default. Nickle (Ni+2) ABC transporter (periplasm) (EC 3.6.3.24), encoded by I6I72_RS07520 [I6I72_07520]. Rhea 15557, 15558; MetaNetX MNXR101955.
- H+ (h_p) + Nickel (ni2_c) -> H+ (h_c) + Nickel (ni2_p) in the default. Nickle (Ni+2) transport out via proton antiport (periplasm), encoded by I6I72_RS02060 [I6I72_02060]. MetaNetX MNXR101956.
- H+ (h_p) + Potassium (k_p) + Zinc (zn2_c) -> H+ (h_c) + Potassium (k_c) + Zinc (zn2_p) in the default. Zinc transport out via antiport (periplasm), encoded by I6I72_RS13810 [I6I72_04425]. MetaNetX MNXR105279.
- ATP + H2O + Zinc -> ADP + H+ + Phosphate + Zinc in the default. Zinc (Zn+2) transport via ABC system (periplasm) (EC 3.6.3.5), encoded by I6I72_RS09420 [I6I72_09420] or I6I72_RS05150 [I6I72_05150] or (I6I72_RS05150 [I6I72_05150] and I6I72_RS05160 [I6I72_05160]) or (I6I72_RS05150 [I6I72_05150] and I6I72_RS05155 [I6I72_05155]). Rhea 29795, 29796; MetaNetX MNXR105281.
- ATP + H2O + Zinc -> ADP + H+ + Phosphate + Zinc in the default. Zinc (Zn+2) ABC transporter, efflux (periplasm) (EC 3.6.3.5), encoded by I6I72_RS07520 [I6I72_07520]. Rhea 20621, 20622; MetaNetX MNXR105277.
- H+ (h_p) + Zinc (zn2_c) -> H+ (h_c) + Zinc (zn2_p) in the default. Zinc (Zn+2) transport out via proton antiport (periplasm), encoded by I6I72_RS02060 [I6I72_02060]. Rhea 28839, 28840; MetaNetX MNXR105278.
- ATP + Fe(III)dicitrate + H2O -> ADP + 2 Citrate + Iron (Fe3+) + 13 H+ + Phosphate in the default. Iron transport from ferric-dicitrate via ABC system, encoded by I6I72_RS06965 [I6I72_06965].
- Iron (Fe3+) + GTP + H2O -> Iron (Fe3+) + GDP + H+ + Phosphate in the default. Iron (III) transport via ABC system (GTP) (periplasm), encoded by feoB [I6I72_04320]. MetaNetX MNXR99513.
- ATP + Iron (Fe3+) + H2O -> ADP + Iron (Fe3+) + H+ + Phosphate in the default. Iron (III) transport via ABC system (EC 3.6.3.30), encoded by I6I72_RS10675 [I6I72_10675] or I6I72_RS05150 [I6I72_05150] or I6I72_RS06770 [I6I72_06770] or (I6I72_RS10675 [I6I72_10675] and I6I72_RS06770 [I6I72_06770]) or (I6I72_RS05150 [I6I72_05150] and I6I72_RS06770 [I6I72_06770]). Rhea 12332, 12333; MetaNetX MNXR99525.
- ATP + 2 Citrate + Iron (Fe3+) + H2O -> ADP + 2 Citrate + Iron (Fe3+) + H+ + Phosphate in the default. Iron  III  dicitrate transport via ABC system, encoded by I6I72_RS10670 [I6I72_10670] or I6I72_RS10675 [I6I72_10675] or (I6I72_RS08880 [I6I72_08880] and I6I72_RS04175 [I6I72_04175]) or (I6I72_RS10670 [I6I72_10670] and I6I72_RS10675 [I6I72_10675]). MetaNetX MNXR99538.
- N2-Formyl-N1-(5-phospho-D-ribosyl)glycinamide + 2 H+ + 5,6,7,8-Tetrahydrofolate -> N1-(5-Phospho-D-ribosyl)glycinamide + H2O + 5,10-Methenyltetrahydrofolate in the default. FGFT, encoded by purT [I6I72_09030].
- 5-Formyltetrahydrofolate + H+ <-> H2O + 5,10-Methenyltetrahydrofolate in the default. MTAM_1, no gene assigned.
- D-Fructose + Phosphoenolpyruvate -> D-Fructose 1-phosphate + Pyruvate in the default. D-fructose transport via PEP:Pyr PTS, encoded by I6I72_RS12560 [I6I72_12560] and ptsP [I6I72_12575]. MetaNetX MNXR99661.
- D-Fructose 1-phosphate + H2O -> D-Fructose + Phosphate in the default. D-fructose 1-phosphate phosphatase, encoded by I6I72_RS08455 [I6I72_08455] or I6I72_RS00485 [I6I72_00485].
- ATP + D-Fructose 1-phosphate -> ADP + D-Fructose 1,6-bisphosphate + H+ in the default. Fructose-1-phosphate kinase (EC 2.7.1.56), encoded by I6I72_RS12570 [I6I72_12570]. Rhea 14213, 14214; MetaNetX MNXR99652.
- D-Fructose 1,6-bisphosphate + H2O -> D-Fructose 6-phosphate + Phosphate in the default. Fructose-bisphosphatase (EC 3.1.3.11), encoded by I6I72_RS08455 [I6I72_08455] or glpX [I6I72_02110] or I6I72_RS02925 [I6I72_02925] or hisN [I6I72_03200]. Rhea 11064, 11065; MetaNetX MNXR99465.
- D-Fructose 6-phosphate + H2O -> D-Fructose + Phosphate in the default. D-fructose 6-phosphate phosphatase, encoded by I6I72_RS08455 [I6I72_08455] or I6I72_RS00485 [I6I72_00485]. MetaNetX MNXR99077.
- ATP + D-Fructose 6-phosphate -> ADP + D-Fructose 1,6-bisphosphate + H+ in the default. Phosphofructokinase (EC 2.7.1.11), encoded by I6I72_RS01235 [I6I72_01235]. Rhea 16109, 16110; MetaNetX MNXR102507.
- D-Glucose 6-phosphate <-> D-Fructose 6-phosphate in the default. Glucose-6-phosphate isomerase (EC 5.3.1.9), encoded by pgi [I6I72_02840]. MetaNetX MNXR102535.
- D-Fructose + Phosphoenolpyruvate -> D-Fructose 6-phosphate + Pyruvate in the default. Fructose transport via PEP:Pyr PTS (f6p generating), encoded by I6I72_RS12565 [I6I72_12565]. MetaNetX MNXR99662.
- D-Fructose (fru_e) <-> D-Fructose (fru_p) in the default. D-fructose transport via diffusion (extracellular to periplasm), no gene assigned. MetaNetX MNXR99663.
- D-Fructose + Phosphoenolpyruvate -> D-Fructose 1-phosphate + Pyruvate in the default. D-fructose transport via PEP:Pyr PTS (periplasm), encoded by ptsP [I6I72_12575]. MetaNetX MNXR99661.
- Fumarate (fum_p) + 3 H+ (h_p) -> Fumarate (fum_c) + 3 H+ (h_c) in the default. Fumarate transport via proton symport (3 H) (periplasm), encoded by I6I72_RS00030 [I6I72_00030] or I6I72_RS00465 [I6I72_00465] or dcuC [I6I72_05125]. MetaNetX MNXR99712.
- Fumarate (fum_e) + H+ (h_e) -> Fumarate (fum_c) + H+ (h_c) in the default. Fumarate reversible transport via symport, encoded by I6I72_RS01390 [I6I72_01390]. MetaNetX MNXR99713.
- Sn-Glycero-3-phosphoethanolamine (g3pe_e) <-> Sn-Glycero-3-phosphoethanolamine (g3pe_p) in the default. Glycero-3-phosphoethanolamine transport via diffusion (extracellular to periplasm), no gene assigned. MetaNetX MNXR99884.
- ATP + Sn-Glycero-3-phosphoethanolamine + H2O -> ADP + Sn-Glycero-3-phosphoethanolamine + H+ + Phosphate in the default. Sn-glycerol-3-phosphoethanolamine transport via ABC system (periplasm), no gene assigned. MetaNetX MNXR99883.
- L-Glutamate 5-phosphate + H+ + NADH -> L-Glutamate 5-semialdehyde + NAD+ + Phosphate in the default. Glutamate 5 semialdehyde dehydrogenase (EC 1.2.1.41), encoded by I6I72_RS10680 [I6I72_10680]. MetaNetX MNXR99898.
- D-Glucosamine + Phosphoenolpyruvate -> D-Glucosamine 6-phosphate + Pyruvate in the default. D-glucosamine transport via PEP:Pyr PTS, encoded by I6I72_RS12560 [I6I72_12560] and ptsP [I6I72_12575]. MetaNetX MNXR100034.
- ATP + GDP -> AMP + Guanosine 3',5'-bis(diphosphate) in the default. GDP diphosphokinase (EC 2.7.6.5), encoded by I6I72_RS00960 [I6I72_00960]. Rhea 28098, 28099; MetaNetX MNXR100088.
- Guanosine 3'-diphosphate 5'-triphosphate + H2O -> GTP + Diphosphate + H+ in the default. Guanosine 3'-diphosphate 5'-triphosphate 3'-diphosphatase (EC 3.1.7.2), encoded by I6I72_RS00960 [I6I72_00960]. Rhea 33055, 33056; MetaNetX MNXR100094.
- D-Gluconate (glcn__D_e) + H+ (h_e) -> D-Gluconate (glcn__D_c) + H+ (h_c) in the default. D-gluconate transport via proton symport, reversible, encoded by I6I72_RS03715 [I6I72_03715]. Rhea 28831, 28832; MetaNetX MNXR100209.
- D-Gluconate (glcn__D_e) <-> D-Gluconate (glcn__D_p) in the default. D-gluconate transport via diffusion (extracellular to periplasm), no gene assigned. MetaNetX MNXR100210.
- D-Gluconate (glcn__D_p) + H+ (h_p) -> D-Gluconate (glcn__D_c) + H+ (h_c) in the default. D-gluconate transport via proton symport, reversible (periplasm), encoded by I6I72_RS03715 [I6I72_03715]. Rhea 28831, 28832; MetaNetX MNXR100209.
- D-Glucarate (glcr_e) <-> D-Glucarate (glcr_c) in the default. Transport by Glut-5 Transporter into Extracellular Space, no gene assigned.
- D-Glucuronate + H2O + NAD+ <-> D-Glucarate + 2 H+ + NADH in the default. Glucoronate dehydrogenase, no gene assigned.
- D-Glucuronate (glcur_e) <-> D-Glucuronate (glcur_p) in the default. D-glucuronat transport via diffusion (extracellular to periplasm), no gene assigned. MetaNetX MNXR100235.
- D-Glucuronate (glcur_p) + H+ (h_p) -> D-Glucuronate (glcur_c) + H+ (h_c) in the default. D-glucuronate transport via proton symport, reversible (periplasm), encoded by I6I72_RS09470 [I6I72_09470] or I6I72_RS01745 [I6I72_01745]. Rhea 28955, 28956; MetaNetX MNXR100234.